Curated chemical-gene interactions, Comparative Toxicogenomics Database
Organism: Homo sapiens

Interactions in context:
- the compound inhibits the reaction [SLC22A2 protein results in increased uptake of 4-(4-dimethylaminostyryl)-1-methylpyridinium] (PMID 21599003)

Compound: buflomedil (MeSH C010651)
